Thiamine diphosphate biosynthesis in Alkalilimnicola ehrlichii (strain ATCC BAA-1101 / DSM 17681 / MLHE-1)

Class: Cofactor biosynthesis

Member: Thiazole synthase, gene thiG (Mlg_0034), UniProt Q0ACP4, EC 2.8.1.10
  [ThiS sulfur-carrier protein]-C-terminal-Gly-aminoethanethioate + 2-iminoacetate + 1-deoxy-D-xylulose 5-phosphate = [ThiS sulfur-carrier protein]-C-terminal Gly-Gly + 2-[(2R,5Z)-2-carboxy-4-methylthiazol-5(2H)-ylidene]ethyl phosphate + 2 H2O + H(+) [RHEA:26297]
  Location: Cytoplasm
  Function: Catalyzes the rearrangement of 1-deoxy-D-xylulose 5-phosphate (DXP) to produce the thiazole phosphate moiety of thiamine. Sulfur is provided by the thiocarboxylate moiety of the carrier protein ThiS. In vitro, sulfur can be provided by H(2)S.
  Evidence for the pathway: by sequence model
